# GTPase KRas (gene KRAS, UniProt P01116, HMDBP08526, locus 12p12.1); also called GTPase KRas, N-terminally processed, K-Ras 2, Ki-Ras, c-K-ras, c-Ki-ras

Organism: Homo sapiens
EC: 3.6.5.2
Location: Cell membrane; Lipid-anchor; Cytoplasmic side
General function: Involved in GTP binding
Specific function: Ras proteins bind GDP/GTP and possess intrinsic GTPase activity
Domains: Ras (PF00071)

## Pathways
Fc Epsilon Receptor I Signaling in Mast Cells (SMP00358)

## Associated metabolites
Guanosine triphosphate

## Gene Ontology
Component: intracellular; cell part; membrane
Function: hydrolase activity, acting on acid anhydrides, in phosphorus-containing anhydrides; gtpase activity; gtp binding; guanyl ribonucleotide binding; guanyl nucleotide binding; nucleoside-triphosphatase activity; purine nucleotide binding; pyrophosphatase activity; hydrolase activity, acting on acid anhydrides; binding; nucleotide binding; hydrolase activity; catalytic activity
Process: small gtpase mediated signal transduction; intracellular signal transduction; biological regulation; regulation of biological process; regulation of cellular process; signal transduction

## References
PMID 14702039, PMID 15489334, PMID 16959974, PMID 16533793, PMID 16474404, PMID 6308466, PMID 6308465, PMID 6308467, PMID 6092920, PMID 3310850, PMID 6320174, PMID 3855240, PMID 3034404, PMID 6695174, PMID 3932274, PMID 6096811, PMID 3627975, PMID 1553789, PMID 8439212, PMID 7773929, PMID 8955068, PMID 16474405